Organism: Roseobacter denitrificans (strain ATCC 33942 / OCh 114) (Erythrobacter sp. (strain OCh 114)) (Roseobacter denitrificans)

Sub-pathway: L-seryl-tRNA(Sec) from L-serine and tRNA(Sec)
Step 1 of 1: Serine--tRNA ligase, gene serS (RD1_2541), UniProt Q166J5, EC 6.1.1.11
  tRNA(Ser) + L-serine + ATP = L-seryl-tRNA(Ser) + AMP + diphosphate + H(+) [RHEA:12292]
  tRNA(Sec) + L-serine + ATP = L-seryl-tRNA(Sec) + AMP + diphosphate + H(+) [RHEA:42580]
  Location: Cytoplasm
  Function: Catalyzes the attachment of serine to tRNA(Ser). Is also able to aminoacylate tRNA(Sec) with serine, to form the misacylated tRNA L-seryl-tRNA(Sec), which will be further converted into selenocysteinyl-tRNA(Sec).
  Evidence for the pathway: by sequence model

Pathway: selenocysteinyl-tRNA(Sec) biosynthesis (aminoacyl-trna biosynthesis) in Roseobacter denitrificans (strain ATCC 33942 / OCh 114) (Erythrobacter sp. (strain OCh 114)) (Roseobacter denitrificans).
